Reaction: H2O + Arg-Pro <-> L-Arginine + L-Proline (SABIO-RK)
MetaNetX Reaction: MNXR130373

Lactococcus lactis: Xaa-Pro dipeptidase (EC 3.4.13.9), pepQ (A8WBX8). Source: Characterization of recombinant prolidase from Lactococcus lactis- changes in substrate specificity by metal cations, and allosteric behavior of the peptidase (PMID 18070105).
  - Arg-Pro + H2O => L-Arginine + L-Proline; cofactor Zn2+; rate law Hill Cooperativity; recombinant; pH 6.5, 50 °C; concentration(Zn2+) 0.001 M, Hill coefficient(Arg-Pro) 1.57, concentration(Arg-Pro) 0.002 M, kcat 29.75 s^-1
  - H2O + Arg-Pro => L-Arginine + L-Proline; cofactor Mn2+; recombinant; pH 6.5, 50 °C; concentration(Mn2+) 0.001 M, kcat 105.4 s^-1, concentration(Arg-Pro) 0.002 M